Gasotransmitters for the Therapeutic Prevention of Hypertension and Kidney Disease
Gasotransmitters for the Therapeutic Prevention of Hypertension and Kidney Disease. Chien-Ning Hsu, et al. Int J Mol Sci. 2021 Aug;22(15):7808. PMC8345973, F2

Schematic illustration of the crosstalk among NO, CO, and H2S and downstream nuclear factor erythroid 2-related factor 2 (NRF2)–heme oxygenase-1 (HO-1) signaling able to protect chronic kidney disease progression. Activation of the NRF2–HO-1–CO signaling pathway suppresses nuclear factor κB (NFκB) and transforming growth factor-β (TGF-β), consequently inhibiting oxidative stress, inflammation, fibrosis, and apoptosis. NO and H2S can activate NRF2 via S-nitrosylation and S-sulfhydration of Kelch-like ECH associated protein 1 (KEAP1), respectively. Via S-nitrosylation, NO can also inhibit NFκB-induced inflammation and activate hypoxia-inducible factor-1α (HIF-1α), a HO-1 inducer. Additionally, NFκB can also be regulated by H2S via S-sulfhydration. NO and H2S also reduce TGFβ-mediated fibrosis.

Possible Homo sapiens genes, matched automatically to the figure's text: HIF1A, SETD2, ARNT, NFKB1, RELA, RELB, REL, NFKB2, GABPA, NFE2L2, KEAP1, HMOX1, TGFB1, TGFB2, TGFB3
